*Phenylalanine, Tyrosine, Tryptophan biosynthesis in Leishmania major strain Friedlin
Subsystem of OptFlux repository model iAC560, a genome-scale metabolic model of Leishmania major strain Friedlin. It holds 4 reactions and 4 genes.

- O2 + L Phenylalanine + Tetrahydrobiopterin => 4a hydroxytetrahydrobiopterin + H2O + L Tyrosine in the cytosol. phenylalanine 4-monooxygenase (EC 1.14.16.1), encoded by LmjF28.1280.
- ATP + tRNA Tyr HOX + L Tyrosine => AMP + Diphosphate + L Tyrosyl tRNA Tyr in the cytosol. Tyrosyl-tRNA synthetase (EC 6.1.1.1), encoded by LmjF14.1370.
- O2 + L Phenylalanine + Tetrahydrobiopterin => 6 7 Dihydrobiopterin + H2O + L Tyrosine in the cytosol. phenylalanine 4-monooxygenase (EC 1.14.16.1), encoded by LmjF28.1280.
- ATP + L Phenylalanine + tRNA Phe HOX => AMP + L Phenylalanyl tRNA Phe + Diphosphate in the cytosol. Phenylalanyl-tRNA synthetase (EC 6.1.1.20), encoded by LmjF19.1040 and LmjF32.0870.

Genes: LmjF28.1280, LmjF19.1040, LmjF32.0870, LmjF14.1370